STAB2 (stabilin 2)
Signalling relations curated in SPIKE. Organism: Homo sapiens.

- Interacts with: TMSB4X (Y2H) [PMID 18519035]